CALCOCO1: pathway-derived functional interactions
Reactome functional interaction network. Organism: Homo sapiens.

- CALCOCO1 is acted on by [expression control, same complex, shared input] ESR1.
- CALCOCO1 is acted on by [expression control] SIX5.
- CALCOCO1 is functionally linked, without direction, to [same complex, shared input] NCOA2.